A mathematical model

97. (Glutaminolysis) ASCT2_R: Glutamine [Mitochondria] => Glutamine [Cytosol]
   modifier: enz_ASCT2 [Cytosol] (raises the rate)
   rate = Cytosol * _1_substrate___Irreversible(kcat, enz_ASCT2, Glutamine_Mitochondria, Km)
   with kcat = 108000, Km = 0.0004
98. (FAO) FATP_R: FA [Cytosol] => FA [Extracellular]
   modifier: enz_SLC27A1 [Cytosol] (raises the rate)
   rate = Cytosol * _1_substrate___Irreversible(kcat, enz_SLC27A1, FA_Cytosol, Km)
   with kcat = 108000, Km = 9.45e-05
99. (OXPHOS) I-IV: NADH_S_OXPHOS [Mitochondria] + 10 H [Mitochondria] => 10 H [Intermembrane] + NAD_P_OXPHOS [Cytosol]
   modifier: enz_ComplexI [Mitochondria]
   rate = Mitochondria * _1_substrate___Irreversible__oxphos(kcat, enz_ComplexI, NADH_S_OXPHOS, Km, H_Mitochondria, Km2)
   with kcat = 700, Km = 9e-06, Km2 = 1e-08
100. (OXPHOS) V: 4 H [Intermembrane] + ADP_S [Mitochondria] <=> 4 H [Mitochondria] + ATP_P_OXPHOS [Mitochondria]
   modifier: enz_ATPase [Intermembrane] (raises the rate)
   rate = Intermembrane * OXPHOS_fixed(H_Intermembrane, H_Intermembrane, H_Intermembrane, H_Mitochondria, H_Mitochondria, H_Mitochondria, enz_ATPase, kcat, Vf, H_Intermembrane, ADP_S_Mitochondria, Km1, Vr, H_Mitochondria, ATP_P_OXPHOS, Km2)
   with kcat = 5000, Vf = 10, Km1 = 1e-07, Vr = 1, Km2 = 1e-07
101. (GLY) MCT4: Lactate [Cytosol] => Lactate [Extracellular] + Lactate_exported [Cytosol]
   modifier: enz_MCT4 [Cytosol] (raises the rate)
   rate = Cytosol * _1_substrate___Irreversible(kcat, enz_MCT, Lactate_Cytosol, Km)
   with kcat = 8820, Km = 0.0007
102. (IM) NADPH_G6PD_deg: NADPH_P_G6PD [Cytosol] => (nothing)
   rate = Cytosol * k1 * NADPH_P_G6PD
   with k1 = 0.1
103. (IM) NADPH_P6D_deg: NADPH_P_PGD [Cytosol] => (nothing)
   rate = Cytosol * k1 * NADPH_P_PGD
   with k1 = 0.1
104. (FAS) SLC25A1_F: Citrate [Mitochondria] => Citrate [Cytosol]
   modifier: enz_SLC25A1 [Mitochondria] (raises the rate)
   rate = Mitochondria * _1_substrate___Irreversible(kcat, enz_SLC25A1, Citrate_Mitochondria, Km)
   with kcat = 4897.25, Km = 3.65646e-06
105. (FAS) ACLY_F: Citrate [Cytosol] => Acetyl-CoA [Cytosol] + OAA [Cytosol]
   modifier: enz_ACLY [Mitochondria] (raises the rate)
   rate = Cytosol * _1_substrate___Irreversible(kcat, enz_ACLY, Citrate_Cytosol, Km)
   with kcat = 1771.2, Km = 1.1e-05
106. (FAS) ACACA: Acetyl-CoA [Cytosol] => Malonyl-CoA [Cytosol]
   modifier: enz_ACACA [Cytosol] (raises the rate)
   rate = Cytosol * _1_substrate___Irreversible(kcat, enz_ACACA, Acetyl_CoA_Cytosol, Km)
   with kcat = 6459.29, Km = 0.000173551
107. (FAS) FASN: Malonyl-CoA [Cytosol] => Palmitoyl-CoA [Cytosol]
   modifier: enz_FASN [Cytosol] (raises the rate)
   rate = Cytosol * _1_substrate___Irreversible(kcat, enz_FASN, Malonyl_CoA, Km)
   with kcat = 36.4, Km = 2.6e-05
108. (FAS) ACLY_R: Acetyl-CoA [Cytosol] + OAA [Cytosol] => Citrate [Cytosol]
   modifier: enz_ACLY [Mitochondria] (raises the rate)
   rate = Cytosol * sequential_bi_bi(kcat, enz_ACLY, Acetyl_CoA_Cytosol, OAA_Cytosol, kia, KmB, KmA)
   with kcat = 108, kia = 0.14, KmB = 1.3e-06, KmA = 0.0255
109. (FAS) SLC25A1_R: Citrate [Cytosol] => Citrate [Mitochondria]
   modifier: enz_SLC25A1 [Mitochondria] (raises the rate)
   rate = Mitochondria * _1_substrate___Irreversible(kcat, enz_SLC25A1, Citrate_Cytosol, Km)
   with kcat = 1931.76, Km = 7.5e-06
110. (AL) PDK activation: Acetyl-CoA [Mitochondria] + enz_PDK [Cytosol] <=> enz_PDK-A [Mitochondria]
   rate = Mitochondria * Mass_Action_2_Substrate__reversible(k1, k2, enz_PDK_A, Acetyl_CoA_Mitochondria, enz_PDK)
   with k1 = 3.6e+11, k2 = 7e+06
111. (AL) PC activation: Acetyl-CoA [Mitochondria] + enz_PC [Mitochondria] <=> enz_PC-A [Mitochondria]
   rate = Mitochondria * Mass_Action_2_Substrate__reversible(k1, k2, enz_PC_A, Acetyl_CoA_Mitochondria, enz_PC)
   with k1 = 3.6e+11, k2 = 6e+08
112. (TCA) PC-A: Pyruvate [Mitochondria] + ATP_S [Mitochondria] => OAA [Mitochondria] + ADP_P_PC [Mitochondria]
   modifier: enz_PC-A [Mitochondria] (raises the rate)
   rate = Mitochondria * _1_substrate___Irreversible(kcat, enz_PC_A, Pyruvate_Mitochondria, Km)
   with kcat = 2.11261e+06, Km = 0.0005
113. (AL) CACT inhibition: Malonyl-CoA [Cytosol] + enz_CACT [Intermembrane] <=> enz_CACT-M [Cytosol]
   rate = Cytosol * Mass_Action_2_Substrate__reversible(k1, k2, enz_CACT_M, Malonyl_CoA, enz_CACT)
   with k1 = 3.6e+11, k2 = 10
114. PDH phosphorylation-A: enz_PDH [Mitochondria] <=> PDH-P [Cytosol]
   modifier: enz_PDK-A [Mitochondria]
   rate = Mitochondria * Enzyme_Phosphorylation(Vf, enz_PDH, enz_PDK_A, n1, ka1, Vr, PDH_P)
   with Vf = 986.279, n1 = 1.53858, ka1 = 5.06956e-07, Vr = 0.986279
115. (GLY) MCT1: Lactate [Extracellular] + Lactate_exported [Cytosol] => Lactate [Cytosol]
   modifier: enz_MCT1 [Cytosol] (raises the rate)
   rate = Cytosol * _1_substrate___Irreversible(kcat, enz_MCT1, Lactate_Extracellular, Km)
   with kcat = 183600, Km = 0.00454
116. (GLU) PEPCK_M: OAA [Mitochondria] => PEP [Mitochondria]
   modifier: enz_PCK2 [Mitochondria] (raises the rate)
   rate = Mitochondria * _1_substrate___Irreversible(kcat, enz_PCK2, OAA_Mitochondria, Km)
   with kcat = 133200, Km = 1.2e-05

Rules and equations
- Treg_init = acetylated_FOXP3^pheno_n / (acetylated_FOXP3^pheno_n + pheno_treg_kd^pheno_n)
- Th2_init = GATA3_P^pheno_n / (GATA3_P^pheno_n + pheno_2_kd^pheno_n)
- Th17_init = RORgt_ligand^pheno_n / (RORgt_ligand^pheno_n + pheno_17_kd^pheno_n)
- Th1_init = Tbet_P^pheno_n / (Tbet_P^pheno_n + pheno_1_kd^pheno_n)
- Th22_init = AhR_P^pheno_n / (AhR_P^pheno_n + pheno_22_kd^pheno_n)
- pheno_sum = Th1_init + Th2_init + Th17_init + Th22_init + Treg_init
- Th22 = {Th22_init if pheno_sum <= 1; otherwise Th22_init / pheno_sum}
- Naive = {1 - pheno_sum if pheno_sum < 1; otherwise 0}
- Th1 = {Th1_init if pheno_sum <= 1; otherwise Th1_init / pheno_sum}
- Th17 = {Th17_init if pheno_sum <= 1; otherwise Th17_init / pheno_sum}
- Treg = {Treg_init if pheno_sum <= 1; otherwise Treg_init / pheno_sum}
- Th2 = {Th2_init if pheno_sum <= 1; otherwise Th2_init / pheno_sum}
- enz_LANCL2 = Naive * 5.73e-08 + Th1 * 5.66e-08 + Th2 * 4.9e-08 + Th17 * 5.16e-08 + Th22 * 5.42e-08 + Treg * 6.71e-08 - LANCL2_BT11
- enz_LDHA = (Naive * 4.37e-07 + Th1 * 5.45e-07 + Th2 * 5.32e-07 + Th17 * 5.35e-07 + Th22 * 5.66e-07 + Treg * 3.93e-07) * ldha_on + (1 - ldha_on) * temp
- enz_GAPDH = Naive * 2.24e-06 + Th1 * 4.03e-06 + Th2 * 3.95e-06 + Th17 * 4.6e-06 + Th22 * 4.64e-06 + Treg * 5.57e-06
- enz_ACSL = Naive * 4.21e-08 + Th1 * 4.84e-08 + Th2 * 4.14e-08 + Th17 * 3.91e-08 + Th22 * 5e-08 + Treg * 7.12e-08
- enz_PGAM = Naive * 1.54e-07 + Th1 * 2.86e-07 + Th2 * 2.85e-07 + Th17 * 3.34e-07 + Th22 * 3.15e-07 + Treg * 3.37e-07
- enz_PGD = Naive * 7.65e-08 + Th1 * 8.06e-08 + Th2 * 9.18e-08 + Th17 * 9.14e-08 + Th22 * 9.21e-08 + Treg * 8e-08
- NADH_S_OXPHOS = {NADH_P_IDH + NADH_P_MDH + NADH_P_OGDH + NADH_P_PDH - NAD_P_OXPHOS if NADH_P_IDH + NADH_P_MDH + NADH_P_OGDH + NADH_P_PDH - NAD_P_OXPHOS > 0; otherwise 0}
- enz_PGL = Naive * 2.22e-07 + Th1 * 2.27e-07 + Th2 * 2.53e-07 + Th17 * 2.58e-07 + Th22 * 2.24e-07 + Treg * 2.81e-07
- FADH2_S_OXPHOS = {FADH2_P_SDH - FAD_P_OXPHOS if FADH2_P_SDH - FAD_P_OXPHOS > 0; otherwise 0}
- enz_G6PC = Naive * 1e-10 + Th1 * 1e-10 + Th2 * 1e-10 + Th17 * 1e-10 + Th22 * 1e-10 + Treg * 1e-10
- enz_LDHB = Naive * 3.57e-06 + Th1 * 2.8e-06 + Th2 * 3.44e-06 + Th17 * 3.58e-06 + Th22 * 2.46e-06 + Treg * 3.32e-06
- enz_G6PD = (Naive * 9.88e-08 + Th1 * 8.57e-08 + Th2 * 7.52e-08 + Th17 * 8.66e-08 + Th22 * 7.63e-08 + Treg * 1.15e-07) * g6pd_on + (1 - g6pd_on) * ModelValue_18
- enz_ECH = Naive * 1.03e-07 + Th1 * 1.31e-07 + Th2 * 1.29e-07 + Th17 * 1.33e-07 + Th22 * 1.34e-07 + Treg * 1.97e-07
- enz_OGDH = Naive * 6.64e-08 + Th1 * 1.98e-07 + Th2 * 1.83e-07 + Th17 * 2.58e-07 + Th22 * 2.74e-07 + Treg * 4.28e-07
- enz_PFK = Naive * 4.03e-07 + Th1 * 5.47e-07 + Th2 * 5.95e-07 + Th17 * 7.2e-07 + Th22 * 9.29e-07 + Treg * 9.29e-07
- enz_CACT = {1e-13 if Naive * 1.49e-08 + Th1 * 2.59e-08 + Th2 * 2.24e-08 + Th17 * 2.66e-08 + Th22 * 3.13e-08 + Treg * 5.5e-08 - enz_CACT_M <= 1e-13; otherwise Naive * 1.49e-08 + Th1 * 2.59e-08 + Th2 * 2.24e-08 + Th17 * 2.66e-08 + Th22 * 3.13e-08 + Treg * 5.5e-08 - enz_CACT_M}
- enz_CPT1a = Naive * 5.16e-08 + Th1 * 8.98e-08 + Th2 * 8.12e-08 + Th17 * 7.52e-08 + Th22 * 1.02e-07 + Treg * 7.26e-08
- enz_CPT2 = Naive * 5.16e-08 + Th1 * 4.69e-08 + Th2 * 4.79e-08 + Th17 * 3.91e-08 + Th22 * 3.66e-08 + Treg * 7.85e-08
- enz_HADH = Naive * 6.57e-08 + Th1 * 4.76e-08 + Th2 * 4.58e-08 + Th17 * 4.63e-08 + Th22 * 4.83e-08 + Treg * 5.19e-08
- enz_ENO1 = Naive * 8.08e-07 + Th1 * 1.05e-06 + Th2 * 1.09e-06 + Th17 * 1.3e-06 + Th22 * 1.1e-06 + Treg * 1.6e-06
- enz_GLUT = Naive * 2.34e-07 + Th1 * 2.36e-07 + Th2 * 2.51e-07 + Th17 * 2.38e-07 + Th22 * 2.25e-07 + Treg * 2.19e-07
- enz_SDH = Naive * 2.69e-07 + Th1 * 2.87e-07 + Th2 * 2.34e-07 + Th17 * 2.32e-07 + Th22 * 2.45e-07 + Treg * 3.21e-07
- enz_GLUD = Naive * 3.12e-07 + Th1 * 3.14e-07 + Th2 * 3.43e-07 + Th17 * 3.49e-07 + Th22 * 3.99e-07 + Treg * 3.89e-07
- enz_HK = Naive * 3.07e-07 + Th1 * 2.41e-07 + Th2 * 2.84e-07 + Th17 * 3.27e-07 + Th22 * 3.67e-07 + Treg * 3.29e-07
- enz_ACAD = Naive * 3.05e-08 + Th1 * 3.7e-08 + Th2 * 3.48e-08 + Th17 * 3.83e-08 + Th22 * 2.97e-08 + Treg * 4.94e-08
- enz_MDH2 = Naive * 3.4e-07 + Th1 * 3.61e-07 + Th2 * 3.88e-07 + Th17 * 4.34e-07 + Th22 * 3.52e-07 + Treg * 4.99e-07
- enz_ComplexII = Naive * 7.71e-08 + Th1 * 7.32e-08 + Th2 * 6.47e-08 + Th17 * 8.81e-08 + Th22 * 1.74e-08 + Treg * 1.2e-07
- enz_GPI = Naive * 1.69e-07 + Th1 * 1.9e-07 + Th2 * 2.21e-07 + Th17 * 2.32e-07 + Th22 * 2.3e-07 + Treg * 2.47e-07
- enz_PK = Naive * 5.52e-07 + Th1 * 7.61e-07 + Th2 * 9.91e-07 + Th17 * 1.07e-06 + Th22 * 1.21e-06 + Treg * 1.15e-06
- enz_SUCL = Naive * 4.33e-08 + Th1 * 4.68e-08 + Th2 * 4.9e-08 + Th17 * 4.1e-08 + Th22 * 4.4e-08 + Treg * 5.75e-08
- enz_ACAA = Naive * 2.71e-07 + Th1 * 1.97e-07 + Th2 * 2.14e-07 + Th17 * 2.47e-07 + Th22 * 2.43e-07 + Treg * 3.24e-07
- enz_FH = Naive * 8.19e-08 + Th1 * 6.81e-08 + Th2 * 6e-08 + Th17 * 7.29e-08 + Th22 * 5.59e-08 + Treg * 9.82e-08
- enz_ACO = Naive * 1.83e-07 + Th1 * 2.42e-07 + Th2 * 2.4e-07 + Th17 * 2.32e-07 + Th22 * 2.32e-07 + Treg * 2.47e-07
- enz_PGK = Naive * 3.55e-07 + Th1 * 4.6e-07 + Th2 * 5.38e-07 + Th17 * 4.45e-07 + Th22 * 5.48e-07 + Treg * 4.09e-07
- enz_PDH = {1e-13 if Naive * 1.98e-07 + Th1 * 1.53e-07 + Th2 * 1.53e-07 + Th17 * 1.54e-07 + Th22 * 1.3e-07 + Treg * 2.23e-07 - PDH_P <= 1e-13; otherwise Naive * 1.98e-07 + Th1 * 1.53e-07 + Th2 * 1.53e-07 + Th17 * 1.54e-07 + Th22 * 1.3e-07 + Treg * 2.23e-07 - PDH_P}
- enz_CS = Naive * 5.33e-07 + Th1 * 6.05e-07 + Th2 * 6.34e-07 + Th17 * 6.97e-07 + Th22 * 6.49e-07 + Treg * 6.45e-07
- enz_GLS = Naive * 2.26e-07 + Th1 * 2.48e-07 + Th2 * 2.29e-07 + Th17 * 2.58e-07 + Th22 * 2.97e-07 + Treg * 4.03e-07
- enz_IDH = Naive * 1.85e-07 + Th1 * 2.47e-07 + Th2 * 2.36e-07 + Th17 * 2.13e-07 + Th22 * 2.11e-07 + Treg * 2.29e-07
- enz_ALDO = Naive * 1.42e-06 + Th1 * 2.08e-06 + Th2 * 2.31e-06 + Th17 * 2.14e-06 + Th22 * 2.12e-06 + Treg * 2.46e-06
- enz_SLC1A3 = Naive * 1e-10 + Th1 * 1e-10 + Th2 * 1e-10 + Th17 * 1e-10 + Th22 * 1e-10 + Treg * 1e-10
- enz_MDH1 = Naive * 4.04e-07 + Th1 * 4.18e-07 + Th2 * 4.6e-07 + Th17 * 3.97e-07 + Th22 * 4.1e-07 + Treg * 5.61e-07
- enz_FBP = Naive * 3.52e-08 + Th1 * 1.1e-08 + Th2 * 5.47e-09 + Th17 * 5.29e-09 + Th22 * 3.06e-09 + Treg * 6.11e-10
- enz_GOT1 = Naive * 3.11e-08 + Th1 * 4.86e-08 + Th2 * 4.41e-08 + Th17 * 4.4e-08 + Th22 * 5.94e-08 + Treg * 7.03e-08
- enz_GOT2 = Naive * 7.81e-08 + Th1 * 1.09e-07 + Th2 * 1.02e-07 + Th17 * 1.38e-07 + Th22 * 1.11e-07 + Treg * 1.52e-07
- enz_RPI = Naive * 2.85e-07 + Th1 * 2.31e-07 + Th2 * 2.27e-07 + Th17 * 2.57e-07 + Th22 * 2.47e-07 + Treg * 2.58e-07
- enz_ASCT2 = Naive * 2.47e-08 + Th1 * 6.73e-08 + Th2 * 8.63e-08 + Th17 * 6.35e-08 + Th22 * 9.93e-08 + Treg * 8.53e-08
- enz_TKT = Naive * 3.69e-07 + Th1 * 2.93e-07 + Th2 * 3.59e-07 + Th17 * 3.84e-07 + Th22 * 3.57e-07 + Treg * 4.03e-07
- enz_SLC27A1 = Naive * 1.98e-08 + Th1 * 1.47e-08 + Th2 * 1.45e-08 + Th17 * 1.53e-08 + Th22 * 1.8e-08 + Treg * 1.18e-08
- enz_PCK1 = Naive * 1e-10 + Th1 * 1e-10 + Th2 * 1e-10 + Th17 * 1e-10 + Th22 * 1e-10 + Treg * 1e-10
- enz_ComplexI = Naive * 5.92e-07 + Th1 * 8.19e-07 + Th2 * 8.36e-07 + Th17 * 8.5e-07 + Th22 * 7.81e-07 + Treg * 1.03e-06
- enz_TAL = Naive * 1.87e-10 + Th1 * 1.26e-09 + Th2 * 3.34e-10 + Th17 * 3.87e-10 + Th22 * 1e-10 + Treg * 3.13e-10
- enz_ME2 = Naive * 6.61e-08 + Th1 * 5.56e-08 + Th2 * 6.58e-08 + Th17 * 5.42e-08 + Th22 * 4.75e-08 + Treg * 6.8e-08
- NADPH_tot = NADPH_P_G6PD + NADPH_P_PGD
- enz_MPC = Naive * 7e-08 + Th1 * 1.29e-07 + Th2 * 6.89e-08 + Th17 * 8.85e-08 + Th22 * 1.19e-07 + Treg * 1.91e-07
- enz_FASN = 5.17e-07 * Th1 + 5.53e-07 * Th2 + 3.21e-07 * Th17 + 4.08e-07 * Th22 + 2.05e-07 * Treg + 2.21e-07 * Naive
- produced_IFNg = 1.09e-09 * Naive + 2.67e-07 * Th1 + 1.55e-09 * Th2 + 1.39e-09 * Th17 + 1.02e-09 * Th22 + 0 * Treg
- enz_ACLY = Naive * 1.11e-07 + Th1 * 1.93e-07 + Th2 * 2.02e-07 + Th17 * 2.19e-07 + Th22 * 2.16e-07 + Treg * 2.52e-07
- produced_IL10 = 1.54e-10 * Naive + 5.9e-10 * Th1 + 0 * Th2 + 0 * Th17 + 2.34e-09 * Th22 + 2.11e-08 * Treg
- enz_ATPase = Naive * 1.07e-07 + Th1 * 1.53e-07 + Th2 * 1.25e-07 + Th17 * 1.02e-07 + Th22 * 7.93e-08 + Treg * 2.25e-07
- enz_SLC25A11 = Naive * 9.28e-08 + Th1 * 9.36e-08 + Th2 * 8.56e-08 + Th17 * 7.8e-08 + Th22 * 6.5e-08 + Treg * 1.01e-07
- enz_PDK = {1e-13 if Naive * 8.95e-08 + Th1 * 6.29e-08 + Th2 * 6.4e-08 + Th17 * 9.18e-08 + Th22 * 3.05e-07 + Treg * 1.89e-07 - PDK_P - enz_PDK_A <= 1e-13; otherwise Naive * 8.95e-08 + Th1 * 6.29e-08 + Th2 * 6.4e-08 + Th17 * 9.18e-08 + Th22 * 3.05e-07 + Treg * 1.89e-07 - PDK_P - enz_PDK_A}
- enz_PDK_tot = enz_PDK_A + enz_PDK + PDK_P
- enz_ME1 = Naive * 1e-10 + Th1 * 8.03e-10 + Th2 * 1e-10 + Th17 * 1e-10 + Th22 * 1e-10 + Treg * 1e-10
- enz_PC = {1e-13 if Naive * 1.12e-08 + Th1 * 4.74e-09 + Th2 * 7.05e-09 + Th17 * 5.21e-09 + Th22 * 4e-09 + Treg * 6.19e-09 - enz_PC_A <= 1e-13; otherwise Naive * 1.12e-08 + Th1 * 4.74e-09 + Th2 * 7.05e-09 + Th17 * 5.21e-09 + Th22 * 4e-09 + Treg * 6.19e-09 - enz_PC_A}
- produced_IL4 = 1e-11 * Naive + 0 * Th1 + 1.4e-09 * Th2 + 0 * Th17 + 0 * Th22 + 0 * Treg
- enz_SLC25A1 = (1.23e-07 * Th1 + 1.23e-07 * Th2 + 1.19e-07 * Th17 + 1.25e-07 * Th22 + 1.39e-07 * Treg + 1.24e-07 * Naive) * slc25a1_on + (1 - slc25a1_on) * temp
- produced_IL2 = 1e-11 * Naive + 6.15e-09 * Th1 + 5.17e-08 * Th2 + 4.49e-09 * Th17 + 3.8e-08 * Th22 + 0 * Treg
- enz_ACACA = 1.39e-08 * Th1 + 1.27e-08 * Th2 + 1.42e-08 * Th17 + 1.42e-08 * Th22 + 2.84e-08 * Treg + 1.6e-08 * Naive
- produced_IL12 = 3.88e-09 * Naive + 7.04e-09 * Th1 + 5e-09 * Th2 + 7.28e-09 * Th17 + 9.32e-09 * Th22 + 2.09e-08 * Treg
- enz_RPE = Naive * 1.89e-08 + Th1 * 1.38e-08 + Th2 * 1.27e-08 + Th17 * 1.02e-08 + Th22 * 1.15e-08 + Treg * 1.77e-08
- enz_MCT = mct4_activity * (Naive * 3.57e-08 + Th1 * 1.22e-07 + Th2 * 1.05e-07 + Th17 * 3.08e-08 + Th22 * 1.42e-07 + Treg * 7.96e-08)
- produced_IL17 = 1e-11 * Naive + 0 * Th1 + 1.83e-09 * Th2 + 2.27e-08 * Th17 + 3.68e-09 * Th22 + 3.64e-09 * Treg
- enz_PCK2 = Naive * 1.54e-08 + Th1 * 2.02e-08 + Th2 * 2.38e-08 + Th17 * 2.79e-08 + Th22 * 2.58e-08 + Treg * 4.73e-08
- produced_TGFb = 6.34e-07 * Naive + 1.64e-06 * Th1 + 1.49e-06 * Th2 + 1.65e-06 * Th17 + 1.99e-06 * Th22 + 1.71e-06 * Treg
- produced_IL22 = 1e-11 * Naive + 0 * Th1 + 1.63e-09 * Th2 + 4.12e-09 * Th17 + 3.3e-08 * Th22 + 0 * Treg
- produced_TNFa = 6.74e-09 * Naive + 4.11e-08 * Th1 + 4.37e-08 * Th2 + 2.67e-08 * Th17 + 5.54e-08 * Th22 + 3.16e-08 * Treg
- produced_IL21 = 1e-11 * Naive + 1.01e-09 * Th1 + 8.86e-10 * Th2 + 4.18e-09 * Th17 + 3.96e-09 * Th22 + 6.94e-10 * Treg
- produced_IL23 = 3.32e-07 * Naive + 4e-07 * Th1 + 3.91e-07 * Th2 + 4.22e-07 * Th17 + 3.11e-07 * Th22 + 2.11e-07 * Treg
- enz_MCT1 = mct1_activity * (Naive * 3.97e-08 + Th1 * 4.85e-08 + Th2 * 6.45e-08 + Th17 * 7.19e-08 + Th22 * 7.01e-08 + Treg)

Functions
- _0_DOWN__1_UP_TF_v2(Vf, S, c1, A1, n1, ka1, Vr, P) = Vf * S * c1 * A1^n1 / (A1^n1 + ka1^n1) - Vr * P
- _0_DOWN__2_UP_TF_v2(Vf, S, c1, A1, n1, ka1, c2, A2, n2, ka2, Vr, P) = Vf * S * (c1 * A1^n1 / (A1^n1 + ka1^n1) + c2 * A2^n2 / (A2^n2 + ka2^n2)) - Vr * P
- _3_DOWN__2_UP_TF_v2(Vf, S, ki1, n1, I1, ki2, n2, I2, ki3, n3, I3, c1, A1, n4, ka1, c2, A2, n5, ka2, Vr, P) = Vf * S * ki1^n1 / (I1^n1 + ki1^n1) * ki2^n2 / (I2^n2 + ki2^n2) * ki3^n3 / (I3^n3 + ki3^n3) * (c1 * A1^n4 / (A1^n4 + ka1^n4) + c2 * A2^n5 / (A2^n5 + ka2^n5)) - Vr * P
- _2_DOWN__1_UP_TF_v2(Vf, S, ki1, n1, I1, ki2, n2, I2, c1, A1, n3, ka1, Vr, P) = Vf * S * ki1^n1 / (I1^n1 + ki1^n1) * ki2^n2 / (I2^n2 + ki2^n2) * c1 * A1^n3 / (A1^n3 + ka1^n3) - Vr * P
- foxp3_0(Vf, S, ki1, n1, I1, ki2, n2, I2, ki3, n3, I3, ki4, n4, I4, c1, A1, n5, ka1, c2, A2, n6, ka2, c3, A3, n7, ka3, c4, A4, n8, ka4, c5, A5, n9, ka5, c7, A7, n11, ka7, Vr, P) = Vf * S * ki1^n1 / (I1^n1 + ki1^n1) * ki2^n2 / (I2^n2 + ki2^n2) * ki3^n3 / (I3^n3 + ki3^n3) * ki4^n4 / (I4^n4 + ki4^n4) * (c1 * A1^n5 / (A1^n5 + ka1^n5) + c2 * A2^n6 / (A2^n6 + ka2^n6) + c3 * A3^n7 / (A3^n7 + ka3^n7) + c4 * A4^n8 / (A4^n8 + ka4^n8) + c5 * A5^n9 / (A5^n9 + ka5^n9) + c7 * A7^n11 / (A7^n11 + ka7^n11)) - Vr * P
- _2_DOWN__2_UP_TF_v2(Vf, S, ki1, n1, I1, ki2, n2, I2, c1, A1, n3, ka1, c2, A2, n4, ka2, Vr, P) = Vf * S * ki1^n1 / (I1^n1 + ki1^n1) * ki2^n2 / (I2^n2 + ki2^n2) * (c1 * A1^n3 / (A1^n3 + ka1^n3) + c2 * A2^n4 / (A2^n4 + ka2^n4)) - Vr * P
- OXPHOS_fixed(d1, d2, d3, d4, d5, d6, E, kcat, Vf, H1, ADP, Km1, Vr, H2, ATP, Km2) = 0 * (d1 + d2 + d3 + d4 + d5 + d6) + E * kcat * (Vf * H1 * ADP / (ADP + Km1) - Vr * H2 * ATP / (ATP + Km2))
- _1_DOWN__6_UP_TF_v2(Vf, S, ki1, n1, I1, c1, A1, n2, ka1, c2, A2, n3, ka2, c3, A3, n4, ka3, c4, A4, n5, ka4, c5, A5, n6, ka5, c6, A6, n7, ka6, Vr, P) = Vf * S * ki1^n1 / (I1^n1 + ki1^n1) * (c1 * A1^n2 / (A1^n2 + ka1^n2) + c2 * A2^n3 / (A2^n3 + ka2^n3) + c3 * A3^n4 / (A3^n4 + ka3^n4) + c4 * A4^n5 / (A4^n5 + ka4^n5) + c5 * A5^n6 / (A5^n6 + ka5^n6) + c6 * A6^n7 / (A6^n7 + ka6^n7)) - Vr * P
- _1_DOWN__1_UP_TF_v2(Vf, S, ki1, n1, I1, c1, A1, n2, ka1, Vr, P) = Vf * S * ki1^n1 / (I1^n1 + ki1^n1) * c1 * A1^n2 / (A1^n2 + ka1^n2) - Vr * P
- _1_DOWN__0_UP_TF_v2(Vf, S, ki1, n1, I1, Vr, P) = Vf * S * ki1^n1 / (I1^n1 + ki1^n1) * 1 - Vr * P
- _0_DOWN__3_UP_TF_v2(Vf, S, c1, A1, n1, ka1, c2, A2, n2, ka2, c3, A3, n3, ka3, Vr, P) = Vf * S * (c1 * A1^n1 / (A1^n1 + ka1^n1) + c2 * A2^n2 / (A2^n2 + ka2^n2) + c3 * A3^n3 / (A3^n3 + ka3^n3)) - Vr * P
- sequential_bi_bi(kcat, E, A, B, kia, KmB, KmA) = kcat * E * A * B / (kia * KmB + KmB * A + KmA * B + A * B)
- PDH___LANCL2_BT11(kcat, E, S, Km, lancl2, n1, ka, c1) = kcat * E * S / (Km + S) * (1 + c1 * lancl2^n1 / (lancl2^n1 + ka^n1))
- _1_DOWN__3_UP_TF_v2(Vf, S, ki1, n1, I1, c1, A1, n2, ka1, c2, A2, n3, ka2, c3, A3, n4, ka3, Vr, P) = Vf * S * ki1^n1 / (I1^n1 + ki1^n1) * (c1 * A1^n2 / (A1^n2 + ka1^n2) + c2 * A2^n3 / (A2^n3 + ka2^n3) + c3 * A3^n4 / (A3^n4 + ka3^n4)) - Vr * P
- _1_substrate___Irreversible__oxphos(kcat, E, S, Km, S2, Km2) = kcat * E * S / (Km + S) * S2 / (Km2 + S2)
- Mass_Action_2_Substrate__reversible(k1, k2, product, sub1, sub2) = k1 * sub1 * sub2 - k2 * product
- _1_substrate___Irreversible(kcat, E, S, Km) = kcat * E * S / (Km + S)
- Pool_reaction(Vf, P, Vr) = Vf - P * Vr
- _1_DOWN__2_UP__TF_v2(Vf, S, ki1, n1, I1, n2, c1, A1, n3, ka1, c2, A2, ka2, Vr, P) = Vf * S * ki1^n1 / (I1^n1 + ki1^n1) * (c1 * A1^n2 / (A1^n2 + ka1^n2) + c2 * A2^n3 / (A2^n3 + ka2^n3)) - Vr * P
- Enzyme_Phosphorylation(Vf, S, A1, n1, ka1, Vr, P) = Vf * S * A1^n1 / (A1^n1 + ka1^n1) - Vr * P
- Ping_Pong_Bi_Bi_irreversible(kcat, E, A, B, KmB, KmA) = kcat * E * A * B / (KmB * A + KmA * B + A * B + 1e-07)
- STAT5___LANCL2_2(Vf, S, c1, A1, n1, ka1, c2, lancl2, n2, ka, Vr, P) = Vf * S * (c1 * A1^n1 / (A1^n1 + ka1^n1) + c2 * lancl2^n2 / (lancl2^n2 + ka^n2)) - Vr * P
- _4_DOWN__4_UP_TF_v2(Vf, S, ki1, n1, I1, ki2, n2, I2, ki3, n3, I3, ki4, n4, I4, c1, A1, n5, ka1, c2, A2, n6, ka2, c3, A3, n7, ka3, c4, A4, n8, ka4, Vr, P) = Vf * S * ki1^n1 / (I1^n1 + ki1^n1) * ki2^n2 / (I2^n2 + ki2^n2) * ki3^n3 / (I3^n3 + ki3^n3) * ki4^n4 / (I4^n4 + ki4^n4) * (c1 * A1^n5 / (A1^n5 + ka1^n5) + c2 * A2^n6 / (A2^n6 + ka2^n6) + c3 * A3^n7 / (A3^n7 + ka3^n7) + c4 * A4^n8 / (A4^n8 + ka4^n8)) - Vr * P

Parameters
pheno_n = 2.23649; pheno_1_kd = 1.65346e-10; pheno_2_kd = 1.89077e-08; pheno_17_kd = 1.28304e-11; pheno_22_kd = 4.68464e-08; pheno_treg_kd = 2.63479e-09; temp = 0; ldha_on = 0; g6pd_on = 0; slc25a1_on = 0; mct1_activity = 1; mct4_activity = 1
ModelValue_18 (Initial for temp) = 0

Initial assignments
- ModelValue_18 = temp

This is Baker(2022) - Immunometabolic Model (BioModels MODEL2211070001).



Novel computational modeling of bioenergetic mechanisms that modulate CD4+ T cell effector and regulatory functions
ABSTRACT
We built a novel computational model of complex mechanisms at the intersection of immunity and metabolism that regulate CD4+ T cell effector and regulatory functions by using coupled ordinary differential equations. The model provides an improved understanding of how CD4+ T cells are shaping the immune response during C. difficile infection (CDI), and how they may be targeted pharmacologically to produce a more robust regulatory response, which is associated with improved disease outcomes during CDI and other diseases. LANCL2 activation during CDI decreased the effector response, increased regulatory response, and modulated metabolism to be more aligned with regulatory phenotypes. Interestingly, LANCL2 activation provided greater immune and metabolic modulation compared to the addition of exogenous IL-2. Additionally, we identified gluconeogenesis via PEPCK-M as potentially responsible for increased immunosuppressive behavior in Treg cells. The model can perturb immune signaling and metabolism within a CD4+ T cell and obtain clinically relevant results that help identify novel drug targets and pathways that can be altered for therapeutic effects. (part 3 of 3)